MNXR132437: ferredoxin--NADP(+) reductase

Reaction: 2 Oxidized ferredoxin III + NADPH = 2 Reduced ferredoxin III + NADP(+)
Not balanced or not checked.
EC numbers: 1.18.1.2 (ferredoxin--NADP(+) reductase)

The same reaction in each source database:
- SABIO-RK 13893: H+ + NADPH + 2 Oxidized ferredoxin III = NADP+ + 2 Reduced ferredoxin III
